Organism: Homo sapiens
Source: miRTarBase
Content: experimentally tested microRNA to target interactions; genes are those of the organism named

Weak evidence from HITS-CLIP, PMID 19536157 (10):
CNOT6, UBN2, GEMIN4, KSR2, LSM10, IGF2R, CRAMP1, PTBP3, LRRC3C, PTPRN2

Weak evidence from HITS-CLIP, PMID 21572407 (1):
TRA2B

Weak evidence from HITS-CLIP, PMID 23313552 (4):
SLC5A3, TPM3, WFDC6, ZBTB10

Weak evidence from HITS-CLIP, PMID 23824327 (20):
PDE7B FCF1 PTGDR2 EFNA5 WNT9A ATP9A OMA1 UGT3A1 STON2 GPX6 ARMC10 ASXL3 ZWINT PPP5D1P CRISP1 CSRNP3 ELK4 MKX POLR2D KLHL42

Weak evidence from HITS-CLIP, PMID 27418678 (1):
PDP2

Weak evidence from PAR-CLIP, PMID 20371350 (5):
- CPNE5 (copine 5)
- MRTFB (myocardin related transcription factor B)
- NACA2 (nascent polypeptide associated complex subunit alpha 2)
- FOXC1 (forkhead box C1)
- HMGN2 (high mobility group nucleosomal binding domain 2)

Weak evidence from PAR-CLIP, PMID 21572407 (6):
CNKSR3, SMAD4, ZNF264, GTF2A1, SLC39A7, SRP9

Weak evidence from PAR-CLIP, PMID 22012620 (13):
CILK1, CIT, DEPDC1, FAR2, GPRIN2, KLF2, MAML2, MRS2, MYD88, NDNF, SLC35G1, SNRNP48, TNFRSF10D

Weak evidence from PAR-CLIP, PMID 22100165 (1):
MXI1

Weak evidence from PAR-CLIP, PMID 22291592 (4):
- ANKRD52 (ankyrin repeat domain 52)
- KLHL3 (kelch like family member 3)
- RPP25L (ribonuclease P/MRP subunit p25 like)
- TYW3 (tRNA-yW synthesizing protein 3 homolog)

Weak evidence from PAR-CLIP, PMID 23446348 (4):
DTX4, RAN, MARCHF9, KCNMB1

Weak evidence from PAR-CLIP, PMID 23592263 (4):
FEM1B, YTHDC1, TNRC6A, DAZAP2

Weak evidence from PAR-CLIP, PMID 23708386 (1):
- SPRY3 (sprouty RTK signaling antagonist 3)

Weak evidence from PAR-CLIP, PMID 24398324 (1):
- GNA13 (G protein subunit alpha 13)

Weak evidence from PAR-CLIP, PMID 26701625 (5):
- GCM1 (GCM transcription factor 1)
- GOLPH3L (golgi phosphoprotein 3 like)
- SF1 (splicing factor 1)
- EREG (epiregulin)
- ZMIZ1 (zinc finger MIZ-type containing 1)

Weak evidence from PAR-CLIP, PMID 27292025 (11):
ARHGEF39, CLDN16, EIF2S3, GIGYF1, GTF3C4, MED29, POLDIP2, RNF11, SLC27A4, TOR1B, UGGT2

microRNA: hsa-miR-6715b-3p
